Glycopyrrolate
Rattus norvegicus, Comparative Toxicogenomics Database, MeSH D006024

Effects on cell and tissue processes:
- Glycopyrrolate inhibits the reaction [Particulate Matter results in increased response to oxidative stress], in Cardiovascular System (PMID 16005153)
